# Brevican core protein (gene BCAN, UniProt Q96GW7, HMDBP02632, locus 1q31); also called BEHAB, Brain-enriched hyaluronan-binding protein, Chondroitin sulfate proteoglycan 7

Organism: Homo sapiens
Type: enzyme
Location: Lipid-anchor; GPI- anchor; Isoform 2:Membrane
General function: Involved in sugar binding
Specific function: May play a role in the terminally differentiating and the adult nervous system during postnatal development. Could stabilize interactions between hyaluronan (HA) and brain proteoglycans
Domains: Sushi (PF00084), Lectin_C (PF00059), V-set (PF07686), EGF (PF00008), Xlink (PF00193)

## Associated metabolites
Hyaluronic acid

## Gene Ontology
Function: glycosaminoglycan binding; hyaluronic acid binding; carbohydrate binding; binding; sugar binding; pattern binding; polysaccharide binding
Process: cell adhesion; cellular process

## References
PMID 15489334, PMID 16710414, PMID 12975309, PMID 19838169, PMID 11054543